Ras-GEF domain-containing family member 1A (gene RASGEF1A, UniProt Q8N9B8, HMDBP11452, locus 10q11.21)

Organism: Homo sapiens
General function: Involved in guanyl-nucleotide exchange factor activity
Specific function: Guanine nucleotide exchange factor (GEF) for KRAS, HRAS, and NRAS (in vitro). Plays a role in cell migration
Domains: RasGEF (PF00617), RasGEF_N (PF00618)

Associated metabolites:
Guanosine triphosphate; Guanosine diphosphate; Guanosine monophosphate

Gene Ontology:
Component: cell part; intracellular
Function: guanyl-nucleotide exchange factor activity; gtpase regulator activity; nucleoside-triphosphatase regulator activity; enzyme regulator activity
Process: regulation of cellular process; biological regulation; regulation of biological process; regulation of small gtpase mediated signal transduction; regulation of signal transduction; regulation of cell communication; small gtpase mediated signal transduction; intracellular signal transduction; signal transduction

References:
PMID 14702039, PMID 15489334, PMID 17121879